Compound: Digiferrugineol
KEGG compound C10327
Also called: 1-Hydroxy-2-hydroxymethylanthraquinone

## Properties
  Formula: C15H10O4
  Exact mass: 254.0579
  Mol weight: 254.24

## Classification
  Lipids > PK  Polyketides > PK13 Aromatic polyketides > PK1304 Anthracenes and phenanthrenes
  Phytochemical compounds > Polyketides > Anthraquinones > Anthraquinone type

## Cross-references
  CAS: 24094-45-9
  PubChem: 12513
  KNApSAcK: C00002814
  NIKKAJI: J591.312H
